phosphatidyl 1D myo inositol (C16:0, C19:0) (cpd16030) in ModelSEED biochemistry

formula C44H84O13P, charge -1, mass 851.0

BiGG ptd1ino160190

Formed in:
- L-Inositol + cdp diacylglycerol (C16:0, C19:0) <=> CMP + H+ + phosphatidyl 1D myo inositol (C16:0, C19:0) (rxn10672)
Consumed in:
- GDP-mannose + phosphatidyl 1D myo inositol (C16:0, C19:0) <=> GDP + H+ + phosphatidylinositol mannoside (tuberculosis) (rxn10734)